PIM1: innate immunity interactions
Curated in InnateDB. Organism: Homo sapiens.

- ERG interacts with PIM1 (physical association; PIM1 dna). chromatin immunoprecipitation assay, epithelial cell, prostate cancer cell line, PMID 25906745
- Phosphorylation of AKT1S1 by PIM1 (phosphorylation reaction; PIM1 as enzyme, AKT1S1 as enzyme target). protein kinase assay, PMID 19276681